EC 3.1.1.106: O-acetyl-ADP-ribose deacetylase (BRENDA)

Protein:
- Homo sapiens, Saccharomyces cerevisiae, Escherichia coli, Staphylococcus aureus [Agnew 2018, Rafty 2002, Chen 2011, Kasamatsu 2011, Ono 2006]
- Macrod1 (Q922B1); Mus musculus [Agnew 2018]
- MACROD1 (Q9BQ69); Homo sapiens [Hirsch 2014, Haikarainen 2018]
- MACROD2 (A1Z1Q3), MACROD1 (Q9BQ69); Homo sapiens [Chen 2011, Rosenthal 2013]
- Q4DQ03; Trypanosoma cruzi, Trypanosoma cruzi CL Brener [Haikarainen 2016]
- TbgDal_V3640 (C9ZP98); Trypanosoma brucei gambiense [Haikarainen 2016]
- ymdB (P0A8D6); Escherichia coli [Zhang 2015]

Natural substrates and products:
- 1''-O-acetyl-ADP-D-ribose + H2O -> ADP-D-ribose + acetate; Homo sapiens [Kasamatsu 2011]
- 2''-O-acetyl-ADP-D-ribose + H2O -> ADP-D-ribose + acetate; Homo sapiens, Mus musculus, Saccharomyces cerevisiae, Staphylococcus aureus, Escherichia coli, Trypanosoma cruzi, Trypanosoma brucei gambiense, Trypanosoma cruzi CL Brener [Agnew 2018, Rafty 2002, Chen 2011, Rosenthal 2013, Haikarainen 2016, Haikarainen 2018]
- 2''-O-acetyl-ADP-D-ribose + H2O -> ADP-D-ribose + acetate (specific substrate); Escherichia coli [Zhang 2015]
- 2''-O-acetyl-ADP-D-ribose + H2O => ADP-D-ribose + acetate; Homo sapiens [Hirsch 2014]
- 3''-O-acetyl-ADP-D-ribose + H2O -> ADP-D-ribose + acetate; Homo sapiens, Mus musculus, Saccharomyces cerevisiae, Staphylococcus aureus, Escherichia coli, Trypanosoma cruzi, Trypanosoma brucei gambiense, Trypanosoma cruzi CL Brener [Agnew 2018, Rafty 2002, Chen 2011, Rosenthal 2013, Haikarainen 2016, Haikarainen 2018]
- 3''-O-acetyl-ADP-D-ribose + H2O => ADP-D-ribose + acetate; Homo sapiens [Hirsch 2014]
- [protein]-ADP-D-ribose + H2O -> [protein] + ADP-D-ribose; Trypanosoma cruzi, Trypanosoma brucei gambiense, Trypanosoma cruzi CL Brener [Haikarainen 2016]
- [SRPK2 protein]-ADP-D-ribose + H2O -> [SRPK2 protein] + ADP-D-ribose; Homo sapiens [Haikarainen 2018]
- O-acetyl-ADP-D-ribose + H2O -> ADP-D-ribose + acetate; Homo sapiens [Ono 2006]
- poly(ADP-D-ribose) + H2O -> ?; Homo sapiens [Ono 2006]

Substrates and products:
- isoform MacroD1 is completely inactive toward poly-ADP-D-ribose synthesized by ADP-ribosyltransferase diphtheria toxin-like 1 in the presence of high NAD+ concentrations; Homo sapiens [Rosenthal 2013]
- isoform MacroD2 is a mono-ADP-ribosylhydrolase specific for acidic residues of aspartates and glutamates; Homo sapiens [Rosenthal 2013]
- isoform MacroD2 is completely inactive toward poly-ADP-D-ribose synthesized by ADP-ribosyltransferase diphtheria toxin-like 1 in the presence of high NAD+ concentrations. MacroD2 does not remove ADP-D-ribose modifications generated by the arginine-specific enzyme CDTa or TccC3; Homo sapiens [Rosenthal 2013]
- neither 2''- nor 3''-N-acetyl-ADP-D-ribose is a substrate for the enzyme; Homo sapiens [Kasamatsu 2011]
- no activity with ADP-ribosylated thymidine on single stranded DNA; Homo sapiens, Mus musculus [Agnew 2018]
- 1''-O-acetyl-ADP-D-ribose + H2O -> ADP-D-ribose + acetate (predominant substrate at pH 9.0); Homo sapiens [Kasamatsu 2011]
- 2''-O-acetyl-ADP-D-ribose + H2O -> ADP-D-ribose + acetate; Escherichia coli [Zhang 2015]
- 2''-O-acetyl-ADP-D-ribose + H2O -> ADP-D-ribose + acetate (predominant substrate at pH 7.0); Homo sapiens [Kasamatsu 2011]
- 2''-O-acetyl-ADP-D-ribose + H2O => ADP-D-ribose + acetate; Homo sapiens [Hirsch 2014]
- 3''-O-acetyl-ADP-D-ribose + H2O -> ADP-D-ribose + acetate (predominant substrate at pH 5.0 and 7.0); Homo sapiens [Kasamatsu 2011]
- 3''-O-acetyl-ADP-D-ribose + H2O => ADP-D-ribose + acetate; Homo sapiens [Hirsch 2014]
- [ARTD10 protein]-ADP-D-ribose + H2O -> [ARTD10 protein] + ADP-D-ribose; Homo sapiens [Rosenthal 2013]
- [glycogen synthase kinase 3beta]-ADP-D-ribose + H2O -> [glycogen synthase kinase 3beta] + ADP-D-ribose; Homo sapiens [Rosenthal 2013]
- mono-ADP-ribosylated phosphorylated double stranded DNA ends + H2O -> ? (the enzyme can efficiently remove ADP-D-ribose from 5' and 3'-phosphorylated double stranded DNA adducts in vitro); Homo sapiens, Mus musculus [Agnew 2018]
- O-acetyl-ADP-D-ribose + H2O -> ADP-D-ribose + acetate; Staphylococcus aureus, Escherichia coli, Homo sapiens [Chen 2011]
- poly(ADP-D-ribose) + H2O -> ADP-D-ribose (the linkage hydrolyzed by the enzyme in poly(ADP-D-ribose) is stereospecific at the C-1' position with the alpha-anomer present in the polymer); Homo sapiens [Kasamatsu 2011]

Metals and ions:
- Mg2+ (dependent on); Homo sapiens [Kasamatsu 2011]
- Mg2+ (dependent on Mg2+. 1 mM is used in assay conditions); Homo sapiens [Ono 2006]

Activators (+):
- not affected by dithiothreitol; Homo sapiens [Ono 2006]

Inhibitors (-):
- D-ribose 5-phosphate, AMP, ADP and beta-NAD have relatively little inhibitory effect on the enzyme activity; Homo sapiens [Ono 2006]
- not inhibited by D-ribose 5-phosphate, AMP, ADP, or beta-NAD+; Homo sapiens [Kasamatsu 2011]
- 2''-N-acetyl-ADP-D-ribose (poor inhibitor); Homo sapiens [Kasamatsu 2011]
- 3''-N-acetyl-ADP-D-ribose (poor inhibitor); Homo sapiens [Kasamatsu 2011]
- ADP-D-ribose; Escherichia coli, Homo sapiens, Staphylococcus aureus [Chen 2011, Haikarainen 2018]
- ADP-D-ribose (competitive inhibitor); Homo sapiens [Ono 2006]
- ADP-D-ribose (potent inhibitor); Homo sapiens [Kasamatsu 2011]
- Ethacrynic acid; Homo sapiens [Haikarainen 2018]
- patulin (most potent inhibitor); Homo sapiens [Haikarainen 2018]
- thimerosal; Homo sapiens [Haikarainen 2018]
- triclosan; Homo sapiens [Haikarainen 2018]

Ki:
- 0.002 mM for ADP-D-ribose (at pH 7.0 and 30°C); Homo sapiens [Ono 2006]
- 0.145 mM for ADP-D-ribose (isoform MacroD1, at pH 7.3 and 23°C); Homo sapiens [Chen 2011]

IC50:
- 0.0025 mM for patulin (at pH 7.5 and 25°C); Homo sapiens [Haikarainen 2018]
- 0.0052 mM for thimerosal (at pH 7.5 and 25°C); Homo sapiens [Haikarainen 2018]
- 0.012 mM for ADP-D-ribose (at pH 7.0 and 30°C); Homo sapiens [Kasamatsu 2011]
- 0.027 mM for Ethacrynic acid (at pH 7.5 and 25°C); Homo sapiens [Haikarainen 2018]
- 0.1 mM for triclosan (at pH 7.5 and 25°C); Homo sapiens [Haikarainen 2018]
- 0.71 mM for 2''-N-acetyl-ADP-D-ribose (at pH 7.0 and 30°C); Homo sapiens [Kasamatsu 2011]
- 2.3 mM for 3''-N-acetyl-ADP-D-ribose (at pH 7.0 and 30°C); Homo sapiens [Kasamatsu 2011]

KM:
- 0.0043 mM for 3''-O-acetyl-ADP-D-ribose (at pH 7.0 and 30°C); Homo sapiens [Kasamatsu 2011]
- 0.107 mM for O-acetyl-ADP-D-ribose (isoform MacroD2, at pH 7.3 and 23°C); Homo sapiens [Chen 2011]
- 0.27 mM for O-acetyl-ADP-D-ribose (at pH 7.3 and 23°C); Escherichia coli [Chen 2011]
- 0.375 mM for O-acetyl-ADP-D-ribose (isoform MacroD1, at pH 7.3 and 23°C); Homo sapiens [Chen 2011]
- 0.4306 mM for 2''-O-acetyl-ADP-D-ribose (wild type enzyme, at pH 7.5 and 25°C); Escherichia coli [Zhang 2015]
- 1.358 mM for 2''-O-acetyl-ADP-D-ribose (mutant enzyme N25A, at pH 7.5 and 25°C); Escherichia coli [Zhang 2015]
- 2 mM for O-acetyl-ADP-D-ribose (at pH 7.3 and 23°C); Staphylococcus aureus [Chen 2011]
- 2.74 mM for 2''-O-acetyl-ADP-D-ribose (mutant enzyme D35A, at pH 7.5 and 25°C); Escherichia coli [Zhang 2015]

kcat:
- 0.002 s-1 for O-acetyl-ADP-D-ribose (mutant G270E of isoform MacroD1, at pH 7.3 and 23°C); Homo sapiens [Chen 2011]
- 0.005 s-1 for O-acetyl-ADP-D-ribose (mutant G124E, at pH 7.3 and 23°C); Escherichia coli [Chen 2011]
- 0.007 s-1 for O-acetyl-ADP-D-ribose (mutant G214E, at pH 7.3 and 23°C); Staphylococcus aureus [Chen 2011]
- 0.014 s-1 for O-acetyl-ADP-D-ribose (mutant N174A/D184A of isoform MacroD1, at pH 7.3 and 23°C); Homo sapiens [Chen 2011]
- 0.078 s-1 for O-acetyl-ADP-D-ribose (mutant D184A of isoform MacroD1, at pH 7.3 and 23°C); Homo sapiens [Chen 2011]
- 0.082 s-1 for O-acetyl-ADP-D-ribose (mutant N171A of isoform MacroD1, at pH 7.3 and 23°C); Homo sapiens [Chen 2011]
- 0.113 s-1 for O-acetyl-ADP-D-ribose (mutant N174A of isoform MacroD1, at pH 7.3 and 23°C); Homo sapiens [Chen 2011]
- 0.114 s-1 for O-acetyl-ADP-D-ribose (mutant D160A of isoform MacroD1, at pH 7.3 and 23°C); Homo sapiens [Chen 2011]
- 0.114 s-1 for O-acetyl-ADP-D-ribose (mutant H188A of isoform MacroD1, at pH 7.3 and 23°C); Homo sapiens [Chen 2011]
- 0.12 s-1 for O-acetyl-ADP-D-ribose (isoform MacroD2, at pH 7.3 and 23°C); Homo sapiens [Chen 2011]
- 0.136 s-1 for O-acetyl-ADP-D-ribose (mutant D167A of isoform MacroD1, at pH 7.3 and 23°C); Homo sapiens [Chen 2011]
- 0.153 s-1 for O-acetyl-ADP-D-ribose (mutant S268A of isoform MacroD1, at pH 7.3 and 23°C); Homo sapiens [Chen 2011]
- 0.179 s-1 for O-acetyl-ADP-D-ribose (mutant C199A of isoform MacroD1, at pH 7.3 and 23°C); Homo sapiens [Chen 2011]
- 0.195 s-1 for O-acetyl-ADP-D-ribose (mutant S176A of isoform MacroD1, at pH 7.3 and 23°C); Homo sapiens [Chen 2011]
- 0.198 s-1 for O-acetyl-ADP-D-ribose (isoform MacroD1, at pH 7.3 and 23°C); Homo sapiens [Chen 2011]
- 0.2 s-1 for 2''-O-acetyl-ADP-D-ribose (mutant enzyme D35A, at pH 7.5 and 25°C); Escherichia coli [Zhang 2015]
- 0.204 s-1 for O-acetyl-ADP-D-ribose (mutant T226A of isoform MacroD1, at pH 7.3 and 23°C); Homo sapiens [Chen 2011]
- 0.48 s-1 for O-acetyl-ADP-D-ribose (wild type enzyme, at pH 7.3 and 23°C); Escherichia coli [Chen 2011]
- 0.679 s-1 for O-acetyl-ADP-D-ribose (mutant D122A, at pH 7.3 and 23°C); Staphylococcus aureus [Chen 2011]
- 0.814 s-1 for 2''-O-acetyl-ADP-D-ribose (mutant enzyme N25A, at pH 7.5 and 25°C); Escherichia coli [Zhang 2015]
- 1.31 s-1 for 2''-O-acetyl-ADP-D-ribose (wild type enzyme, at pH 7.5 and 25°C); Escherichia coli [Zhang 2015]
- 2.77 s-1 for O-acetyl-ADP-D-ribose (wild type enzyme, at pH 7.3 and 23°C); Staphylococcus aureus [Chen 2011]

kcat/KM:
- 0.073 mM-1 s-1 for 2''-O-acetyl-ADP-D-ribose (mutant enzyme D35A, at pH 7.5 and 25°C); Escherichia coli [Zhang 2015]
- 0.533 mM-1 s-1 for O-acetyl-ADP-D-ribose (isoform MacroD1, at pH 7.3 and 23°C); Homo sapiens [Chen 2011]
- 0.599 mM-1 s-1 for 2''-O-acetyl-ADP-D-ribose (mutant enzyme N25A, at pH 7.5 and 25°C); Escherichia coli [Zhang 2015]
- 1.1 mM-1 s-1 for O-acetyl-ADP-D-ribose (isoform MacroD2, at pH 7.3 and 23°C); Homo sapiens [Chen 2011]
- 1.78 mM-1 s-1 for O-acetyl-ADP-D-ribose (at pH 7.3 and 23°C); Escherichia coli [Chen 2011]
- 1.84 mM-1 s-1 for O-acetyl-ADP-D-ribose (at pH 7.3 and 23°C); Staphylococcus aureus [Chen 2011]
- 3.042 mM-1 s-1 for 2''-O-acetyl-ADP-D-ribose (wild type enzyme, at pH 7.5 and 25°C); Escherichia coli [Zhang 2015]

Function:
- physiological function (isoform MacroD2 regulates GSK3beta function); Homo sapiens [Rosenthal 2013]

Localisation:
- cytoplasm; Homo sapiens, Saccharomyces cerevisiae [Rafty 2002]
- mitochondrion; Homo sapiens, Mus musculus [Agnew 2018]

Source tissue:
- 3T3 cell; Homo sapiens [Rafty 2002]
- fibroblast; Homo sapiens [Rafty 2002]
- heart; Homo sapiens, Mus musculus [Agnew 2018]
- HeLa cell; Homo sapiens [Agnew 2018, Rafty 2002, Chen 2011]
- skeletal muscle (highest expression); Homo sapiens, Mus musculus [Agnew 2018]

Variants:
- C199A (the mutant shows about 90.4% of wild type activity); Homo sapiens [Chen 2011]
- D122A (the mutant shows about 24.5% of wild type activity); Staphylococcus aureus [Chen 2011]
- D160A (the mutant shows about 57% of wild type activity); Homo sapiens [Chen 2011]
- D167A (the mutant shows about 68.7% of wild type activity); Homo sapiens [Chen 2011]
- D184A (the mutant shows about 39.3% of wild type activity); Homo sapiens [Chen 2011]
- D35A (the mutant shows strongly reduced activity compared to the wild type enzyme); Escherichia coli [Zhang 2015]
- D77N/D78N (hydrolysis of O-acetyl-D-ADP-ribose is abolished by these mutations); Homo sapiens [Ono 2006]
- E238Q/E239Q (the mutant shows wild type hydrolytic activity with O-acetyl-D-ADP-ribose); Homo sapiens [Ono 2006]
- E261Q/E262Q (the mutant shows wild type hydrolytic activity with O-acetyl-D-ADP-ribose); Homo sapiens [Ono 2006]
- G100E (the mutant isoform MacroD2 lacks hydrolase and ADP-ribose-binding activities); Homo sapiens [Rosenthal 2013]
- G124E (the mutant shows about 1.0% of wild type activity); Escherichia coli [Chen 2011]
- G214E (the mutant shows about 0.2% of wild type activity); Staphylococcus aureus [Chen 2011]
- G270E (the mutant shows about 1% of wild type activity); Homo sapiens [Chen 2011]
- H188A (the mutant shows about 57.6% of wild type activity); Homo sapiens [Chen 2011]
- N171A (the mutant shows about 41.3% of wild type activity); Homo sapiens [Chen 2011]
- N174A (the mutant shows about 57.3% of wild type activity); Homo sapiens [Chen 2011]
- N174A/D184A (the mutant shows about 7% of wild type activity); Homo sapiens [Chen 2011]
- N25A (the mutant shows strongly reduced activity compared to the wild type enzyme); Escherichia coli [Zhang 2015]
- N25A/D35A (inactive); Escherichia coli [Zhang 2015]
- S176A (the mutant shows about 98.4% of wild type activity); Homo sapiens [Chen 2011]
- S268A (the mutant shows about 77% of wild type activity); Homo sapiens [Chen 2011]
- T226A (the mutant shows about 102.9% of wild type activity); Homo sapiens [Chen 2011]
- Y126A (inactive); Escherichia coli [Zhang 2015]

Subunits:
- x * 28000, SDS-PAGE; Homo sapiens, Mus musculus [Agnew 2018]
- x * 39000, SDS-PAGE; Homo sapiens [Ono 2006]
- x * 39000, calculated from amino acid sequence; Homo sapiens [Kasamatsu 2011]

pH optimum:
- 9; Homo sapiens [Kasamatsu 2011]

Crystal structure:
- apoenzyme and in complex with ADP-D-ribose or ADP, sitting drop vapor diffusion method, using 20-25% (w/v) PEG 3350; Trypanosoma brucei gambiense [Haikarainen 2016]
- apoenzyme, sitting drop vapor diffusion method, using 0.1 M Bis-Tris propane pH 8.0, 0.96 M trisodium citrate; Trypanosoma cruzi [Haikarainen 2016]
- isoform MacroD1, sitting drop vapor diffusion method, using 0.2 M (NH4)2SO4, 0.1 M HEPES pH 7.5, 25% (w/v) PEG 3350 at 4°C; Homo sapiens [Chen 2011]
- sitting drop vapor diffusion method. Wild type enzyme in complex with ADP-D-ribose using 0.2 M potassium sodium tartrate tetrahydrate, 20% w/v polyethylene glycol 3350, double mutant N25A/D35A complexed with 2''-O-acetyl-ADP-D-ribose using 2 M ammonium sulfate, 0.1 M Bis-Tris pH 5.5, and mutant Y126A in complex with ADP-D-ribose using 2 M ammonium sulfate, 0.1 M Bis-Tris pH 5.5; Escherichia coli [Zhang 2015]

Cloning:
- enzyme isoform MacroD1 is expressed in Escherichia coli BL21(DE3)-R3-pRARE2 cells; Homo sapiens [Chen 2011]
- expressed in Escherichia coli BL21 cells; Homo sapiens [Rosenthal 2013]
- expressed in Escherichia coli BL21(DE3) cells; Homo sapiens, Trypanosoma cruzi, Trypanosoma brucei gambiense [Hirsch 2014, Haikarainen 2016]
- expressed in Escherichia coli Rosetta 2 (DE3) cells; Homo sapiens [Haikarainen 2018]
- expressed in Escherichia coli Rosetta2 (DE3) cells; Escherichia coli [Zhang 2015]

Purification:
- HisTrap column chromatography and Superdex 75 gel filtration; Homo sapiens, Trypanosoma cruzi, Trypanosoma brucei gambiense [Chen 2011, Haikarainen 2016, Haikarainen 2018]
- Ni-NTA resin column chromatography and Superdex S200 gel filtration; Escherichia coli [Zhang 2015]
- Ni-Sepharose column chromatography; Homo sapiens [Rosenthal 2013]

Names used:
- ADP-ribose hydrolase; Trypanosoma cruzi, Trypanosoma brucei gambiense [Haikarainen 2016]
- ADP-ribosyl hydrolase; Homo sapiens, Mus musculus [Agnew 2018]
- ADP-ribosylhydrolase 3; Homo sapiens [Kasamatsu 2011]
- ARH3; Homo sapiens [Kasamatsu 2011, Ono 2006]
- C6orf130; Homo sapiens [Rosenthal 2013]
- MacroD-like protein; Staphylococcus aureus, Trypanosoma cruzi, Trypanosoma brucei gambiense [Chen 2011, Haikarainen 2016]
- MACROD1; Homo sapiens, Mus musculus [Hirsch 2014, Agnew 2018, Chen 2011, Rosenthal 2013, Haikarainen 2018]
- MacroD2; Homo sapiens [Chen 2011, Rosenthal 2013]
- macrodomain 1; Homo sapiens [Hirsch 2014]
- MDO; Trypanosoma cruzi, Trypanosoma brucei gambiense [Haikarainen 2016]
- mono-ADP-ribosylhydrolase; Homo sapiens [Rosenthal 2013]
- Nudix hydrolase; Homo sapiens, Saccharomyces cerevisiae [Rafty 2002]
- O-acetyl-ADP-ribose deacetylase; Staphylococcus aureus, Escherichia coli, Homo sapiens [Chen 2011, Zhang 2015]
- O-acetyl-ADP-ribose hydrolase; Homo sapiens [Ono 2006]
- OAADPr deacetylase; Staphylococcus aureus, Escherichia coli, Homo sapiens [Chen 2011]
- OAADPr hydrolase; Homo sapiens [Kasamatsu 2011]
- poly(ADP-ribose) glycohydrolase; Homo sapiens [Ono 2006]
- SAV0325; Staphylococcus aureus [Chen 2011]
- ymdB; Escherichia coli [Chen 2011, Zhang 2015]

KM (mM):
- 0.37 2''-O-acetyl-ADP-D-ribose at pH 7.3 and 25°C; Homo sapiens [Hirsch 2014]
- 1.4 2''-O-acetyl-ADP-D-ribose at pH 6.8 and 25°C; Homo sapiens [Hirsch 2014]

kcat (1/s):
- 0.2 2''-O-acetyl-ADP-D-ribose at pH 7.3 and 25°C; Homo sapiens [Hirsch 2014]
- 0.72 2''-O-acetyl-ADP-D-ribose at pH 6.8 and 25°C; Homo sapiens [Hirsch 2014]

kcat/KM (1/mM/s):
- 0.49 2''-O-acetyl-ADP-D-ribose at pH 6.8 and 25°C; Homo sapiens [Hirsch 2014]
- 0.53 2''-O-acetyl-ADP-D-ribose at pH 7.3 and 25°C; Homo sapiens [Hirsch 2014]

References:
[Hirsch 2014] Hirsch, B.M.; Burgos, E.S.; Schramm, V.L. Transition-state analysis of 2-O-acetyl-ADP-ribose hydrolysis by human macrodomain 1 (2014), ACS Chem. Biol., 9, 2255-2262 .
[Agnew 2018] Agnew, T.; Munnur, D.; Crawford, K.; Palazzo, L.; Mikoc, A.; Ahel, I. MacroD1 is a promiscuous ADP-ribosyl hydrolase localized to mitochondria (2018), Front. Microbiol., 9, 20 .
[Rafty 2002] Rafty, L.; Schmidt, M.; Perraud, A.; Scharenberg, A.; Denu, J. Analysis of O-acetyl-ADP-ribose as a target for nudix ADP-ribose hydrolases (2002), J. Biol. Chem., 277, 47114-47122 .
[Chen 2011] Chen, D.; Vollmar, M.; Rossi, M.N.; Phillips, C.; Kraehenbuehl, R.; Slade, D.; Mehrotra, P.V.; von Delft, F.; Crosthwaite, S.K.; Gileadi, O.; Denu, J.M.; Ahel, I. Identification of macrodomain proteins as novel O-acetyl-ADP-ribose deacetylases (2011), J. Biol. Chem., 286, 13261-13271 .
[Kasamatsu 2011] Kasamatsu, A.; Nakao, M.; Smith, B.C.; Comstock, L.R.; Ono, T.; Kato, J.; Denu, J.M.; Moss, J. Hydrolysis of O-acetyl-ADP-ribose isomers by ADP-ribosylhydrolase 3 (2011), J. Biol. Chem., 286, 21110-21117 .
[Zhang 2015] Zhang, W.; Wang, C.; Song, Y.; Shao, C.; Zhang, X.; Zang, J. Structural insights into the mechanism of Escherichia coli YmdB A 2-O-acetyl-ADP-ribose deacetylase (2015), J. Struct. Biol., 192, 478-486 .
[Rosenthal 2013] Rosenthal, F.; Feijs, K.L.; Frugier, E.; Bonalli, M.; Forst, A.H.; Imhof, R.; Winkler, H.C.; Fischer, D.; Caflisch, A.; Hassa, P.O.; Luescher, B.; Hottiger, M.O. Macrodomain-containing proteins are new mono-ADP-ribosylhydrolases (2013), Nat. Struct. Mol. Biol., 20, 502-507 .
[Ono 2006] Ono, T.; Kasamatsu, A.; Oka, S.; Moss, J. The 39-kDa poly(ADP-ribose) glycohydrolase ARH3 hydrolyzes O-acetyl-ADP-ribose, a product of the Sir2 family of acetyl-histone deacetylases (2006), Proc. Natl. Acad. Sci. USA, 103, 16687-16691 .
[Haikarainen 2016] Haikarainen, T.; Lehtioe, L. Proximal ADP-ribose hydrolysis in Trypanosomatids is catalyzed by a macrodomain (2016), Sci. Rep., 6, 24213 .
[Haikarainen 2018] Haikarainen, T.; Maksimainen, M.M.; Obaji, E.; Lehtioe, L. Development of an inhibitor screening assay for mono-ADP-ribosyl hydrolyzing macrodomains using AlphaScreen technology (2018), SLAS Discov., 23, 255-263 .